Pathway: L-histidine biosynthesis
Organism: Geobacter metallireducens (strain ATCC 53774 / DSM 7210 / GS-15)

Class: Amino-acid biosynthesis

Sub-pathway: L-histidine from 5-phospho-alpha-D-ribose 1-diphosphate
Step 1 of 9: ATP phosphoribosyltransferase, gene hisG (Gmet_0383), UniProt Q39YP8, EC 2.4.2.17
  1-(5-phospho-beta-D-ribosyl)-ATP + diphosphate = 5-phospho-alpha-D-ribose 1-diphosphate + ATP [RHEA:18473]
  Location: Cytoplasm
  Evidence for the pathway: by sequence model
Step 1 of 9: ATP phosphoribosyltransferase regulatory subunit, gene hisZ (Gmet_3259), UniProt Q39QK2
  Location: Cytoplasm
  Function: Required for the first step of histidine biosynthesis. May allow the feedback regulation of ATP phosphoribosyltransferase activity by histidine.
  Evidence for the pathway: by sequence model
Step 2 of 9: Phosphoribosyl-ATP pyrophosphatase, gene hisE (Gmet_0390), UniProt Q39YP1, EC 3.6.1.31
  1-(5-phospho-beta-D-ribosyl)-ATP + H2O = 1-(5-phospho-beta-D-ribosyl)-5'-AMP + diphosphate + H(+) [RHEA:22828]
  Location: Cytoplasm
  Evidence for the pathway: by sequence model
Step 3 of 9: Phosphoribosyl-AMP cyclohydrolase, gene hisI (Gmet_1897), UniProt Q39UE8, EC 3.5.4.19
  1-(5-phospho-beta-D-ribosyl)-5'-AMP + H2O = 1-(5-phospho-beta-D-ribosyl)-5-[(5-phospho-beta-D-ribosylamino)methylideneamino]imidazole-4-carboxamide [RHEA:20049]
  Cofactors: Mg(2+), Zn(2+)
  Location: Cytoplasm
  Evidence for the pathway: by sequence model
Step 4 of 9: 1-(5-phosphoribosyl)-5-[(5-phosphoribosylamino)methylideneamino] imidazole-4-carboxamide isomerase, gene hisA (Gmet_0388), UniProt Q39YP3, EC 5.3.1.16
  1-(5-phospho-beta-D-ribosyl)-5-[(5-phospho-beta-D-ribosylamino)methylideneamino]imidazole-4-carboxamide = 5-[(5-phospho-1-deoxy-D-ribulos-1-ylimino)methylamino]-1-(5-phospho-beta-D-ribosyl)imidazole-4-carboxamide [RHEA:15469]
  Location: Cytoplasm
  Evidence for the pathway: by sequence model
Step 5 of 9: Imidazole glycerol phosphate synthase subunit HisF, gene hisF (Gmet_0389), UniProt Q39YP2, EC 4.3.2.10
  5-[(5-phospho-1-deoxy-D-ribulos-1-ylimino)methylamino]-1-(5-phospho-beta-D-ribosyl)imidazole-4-carboxamide + L-glutamine = D-erythro-1-(imidazol-4-yl)glycerol 3-phosphate + 5-amino-1-(5-phospho-beta-D-ribosyl)imidazole-4-carboxamide + L-glutamate + H(+) [RHEA:24793]
  Location: Cytoplasm
  Evidence for the pathway: by sequence model
Step 5 of 9: Imidazole glycerol phosphate synthase subunit HisH, gene hisH (Gmet_0387), UniProt Q39YP4, EC 4.3.2.10, 3.5.1.2
  5-[(5-phospho-1-deoxy-D-ribulos-1-ylimino)methylamino]-1-(5-phospho-beta-D-ribosyl)imidazole-4-carboxamide + L-glutamine = D-erythro-1-(imidazol-4-yl)glycerol 3-phosphate + 5-amino-1-(5-phospho-beta-D-ribosyl)imidazole-4-carboxamide + L-glutamate + H(+) [RHEA:24793]
  L-glutamine + H2O = L-glutamate + NH4(+) [RHEA:15889]
  Location: Cytoplasm
  Evidence for the pathway: by sequence model
Step 6 of 9: Imidazoleglycerol-phosphate dehydratase, gene hisB (Gmet_0386), UniProt Q39YP5, EC 4.2.1.19
  D-erythro-1-(imidazol-4-yl)glycerol 3-phosphate = 3-(imidazol-4-yl)-2-oxopropyl phosphate + H2O [RHEA:11040]
  Location: Cytoplasm
  Evidence for the pathway: by sequence model
Step 7 of 9: Histidinol-phosphate aminotransferase, gene hisC (Gmet_0385), UniProt Q39YP6, EC 2.6.1.9
  L-histidinol phosphate + 2-oxoglutarate = 3-(imidazol-4-yl)-2-oxopropyl phosphate + L-glutamate [RHEA:23744]
  Cofactors: pyridoxal 5'-phosphate
  Evidence for the pathway: by sequence model
Step 9 of 9: Histidinol dehydrogenase, gene hisD (Gmet_0384), UniProt Q39YP7, EC 1.1.1.23
  L-histidinol + 2 NAD(+) + H2O = L-histidine + 2 NADH + 3 H(+) [RHEA:20641]
  Cofactors: Zn(2+)
  Evidence for the pathway: by sequence model
